Neurodevelopmental and thalamocortical processes involved in epistasis driving spike‐and‐wave discharge (SWD) phenotypes in mice
Network‐based analysis predicts interacting genetic modifiers from a meta‐mapping study of spike–wave discharge in mice. Montana Kay Lara, et al. Genes Brain Behav. 2024 Apr;23(2). PMC10915378, F6

Neurodevelopmental and thalamocortical processes involved in epistasis driving spike‐and‐wave discharge (SWD) phenotypes in mice. Gene pairs identified through network‐based functional prediction and filtered for loci on chromosomes 2 and 7 are involved in multiple brain‐related pathways that could contribute to SWD phenotypes. Top candidates are indicated in red. (A) Critical thalamocortical connections are made during neurodevelopment. (B) Microtubule development and stabilization with the gene pair Tubgcp4 and Ppme1, which involves microtubule nucleation with gamma‐tubulin ring complex (gamma‐TuRC), microtubule stabilization with tau proteins, activation of protein phosphatase 2A (PP2A) by microtubule depolymerization and inactive, Ppme1‐bound PP2A. (C) Microtubule dynamics and transportation and anchoring with the golgi complex in the growth cone of the neuron, where beta‐catenin is also present. (D) Cell cycle regulation and mitotic spindle apparatus with microtubules during neurodevelopment. (E) Apoptotic signaling involving death‐inducing signaling complex (DISC) and caspase‐8 as well as DNA damage pathways involving the pair Ddias and Dut. (F) Wnt/beta‐catenin signaling pathway turned on (pink) where beta‐catenin is possibly stabilized by Ddias and can enter the nucleus, and turned off (gray) where beta‐catenin is degraded by the beta‐catenin destruction complex, which also includes active PP2A. Created with Biorender.com

Text mining of the figure suggests these Homo sapiens genes: TUBGCP4, PPME1, RAB6A, DDIAS, PAK1, CTNNB1, DUT
